Gene Expression Regulation in Airway Pathogens: Importance for Otitis Media
Gene Expression Regulation in Airway Pathogens: Importance for Otitis Media. Martina Janoušková, et al. Front Cell Infect Microbiol. 2022;12:826018. PMC8895709, F2

Gene expression regulatory system in S. pneumoniae (Spn), and nontypeable H. influenzae (NTHi), and M. catarrhalis (Mcat). (A) Pneumococcal cell-cell communication systems. Spn colonizing the upper airway mucosa (i.e., at nasopharynx and middle ear) form biofilm and interact with either neighbouring pneumococcal or incoming clone of Spn via quorum sensing or cell-cell communication in response to surrounding stimuli (upper panel). Pheromone peptide signalling pathways and their regulatory effect in gene expression during Spn cell-cell communication are shown in the lower panel. Pheromone peptides such as double glycine peptides [GG peptide (i.e., CSP, BriC, VP1)] [as shown in pathway (a)], RRNPP-dependent peptides (i.e., SHR and Phr) [shown in (b)], and lanthionine peptides (i.e., pneumolancidin PldA1-A4) (shown in (c)) are secreted by pneumococci and autoinduced in response to stimuli. Depending on the signal sequence (SP) of the peptides, they are exported via ABC transporter or general secretory (SEC) pathway. The precursor peptide is proteolytically processed into active peptide either during transportation by peptidase domain of ABC transporter or membrane-associated proteases, or after secretion via unknown extracellular protease. At a sufficient level of the signalling peptide pheromone, they interact with their cognate cell receptors in recipient cells (peptide responder bacteria) such as sensor kinase (SK) of two-component system (TCS) [shown in pathway (a) and (c)]. In canonical TCS, the sensor protein is a histidine kinase (i.e., ComAB, BlpAB and PptAB) that detects exogenous signals, and subsequently, sends a phosphoryl group (yellow sphere) to the cognate response regulator protein (RR). The phosphorylation of the regulator protein results in transcriptional regulation. Alternatively, some peptides such as bacteriocin CibAB and lanthibiotics (pneumolandin) can activate recipient cell directly and induce bactericidal effect. As shown in pathway (b), for RRNPP-dependent peptides such as SHP (i.e., SHP144, SHP939 and RgtS) and Phr (i.e., PhrA), they are transported into responder cell via oligopeptide permease system (i.e., AmiACDEF). Once inside the recipient cell, SHPs interacts with their cognate binding partner, Rgg regulators (i.e., Rgg144, Rgg939, abd RgtR), resulting in DNA binding of Rgg and activation of transcription. On the other hand, Phr peptides interact with Tpr regulators that are initially bound to DNA and inhibit the expression of the target gene. Binding of Phr to Tpr results in the releasing of Tpr-mediated inhibition hence activates gene expression. Lastly, lanthionine-containing peptide such as pneumolandin (i.e., PldA1-A4) is processed and translationally modified by intracellular modification enzyme such as LanM before transportation via ABC transporter (i.e., LanT) and detected by SK of responder cells (i.e., LanA) [shown in pathway (c)]. This results in either phosphorylation of the response regulator for downstream activation of gene expression, or directly causing bactericidal effect. ABC transporter, ATP-binding cassette transporter; Phr, phosphatase regulator; Rgg, regulator gene of glycosyltransferase; RRNPP, Rap, Rgg, NprC, PlcR and PrgX; SHP, short hydrophobic peptide. (B) Schematic representation of gene regulatory mechanism in NTHi and Mcat. Phase variation [shown in (a)] is caused by random mutations in a variable number of simple sequence repeats (SSR) within the open reading frame of DNA-methyl transferases (i.e., ModA and ModM] that alters the gene expression of Mod. Thus, any changes in the variable number of the SSRs as a result of DNA mutation could cause frame shifts in the ORF of modA and potentially lead to premature translation termination and generation of non-functional truncated ModA which is in the “OFF” mode (shown in (b)]. On the other hand, the functional Mod (switched “ON”) [shown in (c)] methylates genomic DNA at specific sites that governs transcription in both ways, either by inhibition or activation. The inhibition or activation of transcription depends on the methylated DNA sequence area that potentially bears the recognition sites for regulatory molecules and enzymes. Moreover, the phase-variable number of SSRs [as shown in (d)] can also be found in the transcriptional promoter which, as a result, switches between the “ON” or “OFF” expression status of the target gene (i.e., hia). In addition, transcriptional regulators [shown in (e)] can be activators (Act) (i.e., OxyR, Fur) and/or repressors (Rep) (i.e., Fur) of transcription. The regulators are triggered by various stimuli. (f) Another type of transcriptional regulation is a TCS (i.e., FirRS, mesSR, narX/narL) which consists of sensor kinase (SK) and response regulator proteins (RR). The activated regulatory proteins can cause transcription activation and/or repression as described in (e). Finally [indicated in (g)], the genes are transcribed into RNA, followed by translation as protein. Alterations in gene expression are manifested in a bacterial phenotype. Symbols used in panel (A, B) are defined at the bottom of this figure.

Possible Mus musculus genes, matched automatically to the figure's text: Spn, Tpr, act
